MNXR131132: protein-S-isoprenylcysteine O-methyltransferase

Reaction: S-adenosyl-L-homocysteine (MNXM1102167) + S-trans,trans-Farnesyl-Leu-Ala-Arg-Tyr-Lys-Cys methyl ester (MNXM169082) = (S)-S-adenosyl-L-methionine (MNXM1363766) + S-trans,trans-Farnesyl-Leu-Ala-Arg-Tyr-Lys-Cys (MNXM169081)
Not balanced or not checked.
Compounds:
- S-adenosyl-L-homocysteine (MNXM1102167; chebi:57856), C14H20N6O5S, charge 0, SMILES NC1=NC=NC2=C1N=CN2[C@@H]1O[C@H](CSCC[C@H]([NH3+])C(=O)[O-])[C@@H](O)[C@H]1O
- S-trans,trans-Farnesyl-Leu-Ala-Arg-Tyr-Lys-Cys methyl ester (MNXM169082; sabiorkM:27440)
- (S)-S-adenosyl-L-methionine (MNXM1363766; chebi:142094), C15H23N6O5S, charge 1, SMILES C[S@@+](CC[C@H]([NH3+])C(=O)[O-])C[C@H]1O[C@@H](N2C=NC3=C2N=CN=C3N)[C@H](O)[C@@H]1O
- S-trans,trans-Farnesyl-Leu-Ala-Arg-Tyr-Lys-Cys (MNXM169081; sabiorkM:27441)
EC numbers: 2.1.1.100 (protein-S-isoprenylcysteine O-methyltransferase)

The same reaction in each source database:
- SABIO-RK 12176: S-Adenosyl-L-methionine + S-trans,trans-Farnesyl-Leu-Ala-Arg-Tyr-Lys-Cys = S-Adenosyl-L-homocysteine + S-trans,trans-Farnesyl-Leu-Ala-Arg-Tyr-Lys-Cys methyl ester
